Pathway figure: Enhancing cell entry of DNA nanostructures and regulating their intracellular fate
Paper: Rationally Designed DNA Nanostructures for Drug Delivery. Fan Xu, et al. Front Chem. 2020;8:751. PMC7542244, F4
Automatic matches of the figure's words to Homo sapiens gene names (unchecked): LUM, CLTA, CLTB, CLTC, DDX53, OLR1, LYPLA2P1, MUC5AC, PHGDH

Caption: Enhancing cell entry of DNA nanostructures and regulating their intracellular fate. (A) Endocytosis pathways involved in nanoparticle's cell uptake. Adapted with permission from Lee et al. (). Copyright 2016 RSC Pub. (B) Cell internalization process of a DNA origami rod structure. Adapted with permission from Wang et al. (). Copyright 2018 ACS. (C) Bypass lysosome pathway through targeting specific receptors. Adapted with permission from Raniolo et al. (). Copyright 2018 RSC Pub. (D) Lysosome escape and delivery of active enzymes by DNA origami modified with MUC1 aptamer. Adapted with permission from Zhao S. et al. (). Copyright 2019 ACS. (E) Lysosome escape of DNA tetrahedrons modified with nucleus-targeting signaling peptides. Adapted with permission from Liang et al. (). Copyright 2014 Wiley. (F) Drugs on DNA nanocarriers circumvent efflux-pump-mediated drug resistance mechanisms. Adapted with permission from Halley et al. (). Copyright 2016 Wiley.
